# ICAD (DNA fragmentation factor subunit alpha, Dffa, UniProt A0A0G2JY18)

Organism: not recorded

## Reactions it takes part in
[ICAD:CAD protein] => ICAD

## Regulation
[ICAD:CAD protein] activates (+) CAD-Topo II-HMG 1-HMG 2-H1
Caspase-7 activates (+) [ICAD:CAD protein]
Granzyme B activates (+) [ICAD:CAD protein]
Caspase-3 activates (+) [ICAD:CAD protein]